Drug group: Estetrol
KEGG drug group DG03027

## Members
- D11513  Estetrol (USAN)
- D11514  Estetrol (JAN/USAN)

## Comment
- ATC code: G03CA10
